Fatty acid degradation

ModelSEED model template for Gram-negative bacteria, version 7. Each reaction is followed by the functional roles that bring it into a model.

Acetyl-CoA + Butyryl-CoA <=> CoA + 3-Oxohexanoyl-CoA (rxn00874; conditional)
  requires: 3-ketoacyl-CoA thiolase [isoleucine degradation] (EC 2.3.1.16) OR 3-ketoacyl-CoA thiolase (EC 2.3.1.16) OR Acetyl-CoA acetyltransferase (EC 2.3.1.9) OR 3-ketoacyl-CoA thiolase [fadN-fadA-fadE operon] (EC 2.3.1.16) OR 3-ketoacyl-CoA thiolase 2 [fadN-fadA-fadE operon] (EC 2.3.1.16)
NAD + (S)-Hydroxyhexanoyl-CoA <=> NADH + H+ + 3-Oxohexanoyl-CoA (rxn03249; conditional)
  requires: 3-hydroxyacyl-CoA dehydrogenase (EC 1.1.1.35) OR 3-hydroxyacyl-CoA dehydrogenase [fadN-fadA-fadE operon] (EC 1.1.1.35)
NAD + Hexadecanol <=> NADH + H+ + Hexadecanal (rxn01781; conditional)
H2O + NAD + Hexadecanal <=> NADH + 2 H+ + Palmitate (rxn01247; conditional)
ATP + CoA + Palmitate => PPi + AMP + H+ + Palmitoyl-CoA (rxn00947; conditional)
  requires: Long-chain-fatty-acid--CoA ligase (EC 6.2.1.3)
Palmitoyl-CoA + Carnitine => CoA + L-Palmitoylcarnitine (rxn01409; conditional)
FAD + H+ + Glutaryl-CoA => CO2 + Crotonyl-CoA + FADH2 (rxn01802; conditional)
  requires: acyl-CoA dehydrogenase AND Glutaryl-CoA dehydrogenase (EC 1.3.8.6) AND Glutaryl-CoA dehydrogenase (EC 1.3.99.7)
(S)-3-Hydroxydodecanoyl-CoA <=> H2O + (2E)-Dodecenoyl-CoA (rxn02911; conditional)
  requires: Enoyl-CoA hydratase (EC 4.2.1.17) OR Enoyl-CoA hydratase (EC 4.2.1.17) => degradation of branched-chain amino acids and alpha-keto acids
FAD + H+ + Lauroyl-CoA <=> FADH2 + (2E)-Dodecenoyl-CoA (rxn02720; conditional)
  requires: Acyl-CoA dehydrogenase (EC 1.3.8.1), Mycobacterial subgroup FadE23 OR Fatty-acyl-CoA oxidase (EC 1.3.3.6), related to yeast fatty acid beta-oxidation enzyme POX1 OR Acyl-CoA dehydrogenase, short-chain specific (EC 1.3.8.1) OR Acyl-CoA dehydrogenase (EC 1.3.8.1), Mycobacterial subgroup FadE1 OR Acyl-CoA dehydrogenase (EC 1.3.8.1), Mycobacterial subgroup FadE2 OR Acyl-CoA dehydrogenase (EC 1.3.8.1), Mycobacterial subgroup FadE4 OR Acyl-CoA dehydrogenase, long-chain specific (EC 1.3.8.8) OR Acyl-CoA dehydrogenase (EC 1.3.8.7) OR acyl-CoA dehydrogenase
CoA + 3-Oxotetradecanoyl-CoA => Acetyl-CoA + Lauroyl-CoA (rxn06510; conditional)
  requires: 3-ketoacyl-CoA thiolase [isoleucine degradation] (EC 2.3.1.16) OR 3-ketoacyl-CoA thiolase (EC 2.3.1.16) OR 3-ketoacyl-CoA thiolase [fadN-fadA-fadE operon] (EC 2.3.1.16) OR 3-ketoacyl-CoA thiolase 2 [fadN-fadA-fadE operon] (EC 2.3.1.16)
NAD + (S)-3-Hydroxytetradecanoyl-CoA <=> NADH + H+ + 3-Oxotetradecanoyl-CoA (rxn06777; conditional)
  requires: 3-hydroxyacyl-CoA dehydrogenase (EC 1.1.1.35) OR 3-hydroxyacyl-CoA dehydrogenase [fadN-fadA-fadE operon] (EC 1.1.1.35)
NAD + (S)-3-Hydroxyhexadecanoyl-CoA <=> NADH + H+ + 3-Oxopalmitoyl-CoA (rxn03239; conditional)
  requires: 3-hydroxyacyl-CoA dehydrogenase (EC 1.1.1.35) OR 3-hydroxyacyl-CoA dehydrogenase [fadN-fadA-fadE operon] (EC 1.1.1.35)
CoA + 3-Oxopalmitoyl-CoA => Acetyl-CoA + Myristoyl-CoA (rxn02804; conditional)
  requires: 3-ketoacyl-CoA thiolase [isoleucine degradation] (EC 2.3.1.16) OR 3-ketoacyl-CoA thiolase (EC 2.3.1.16) OR 3-ketoacyl-CoA thiolase [fadN-fadA-fadE operon] (EC 2.3.1.16) OR 3-ketoacyl-CoA thiolase 2 [fadN-fadA-fadE operon] (EC 2.3.1.16)
(S)-3-Hydroxyhexadecanoyl-CoA <=> H2O + (2E)-Hexadecenoyl-CoA (rxn03240; conditional)
  requires: Enoyl-CoA hydratase (EC 4.2.1.17) OR Enoyl-CoA hydratase (EC 4.2.1.17) => degradation of branched-chain amino acids and alpha-keto acids
FAD + H+ + Palmitoyl-CoA <=> FADH2 + (2E)-Hexadecenoyl-CoA (rxn00946; conditional)
  requires: Acyl-CoA dehydrogenase (EC 1.3.8.1), Mycobacterial subgroup FadE23 OR Fatty-acyl-CoA oxidase (EC 1.3.3.6), related to yeast fatty acid beta-oxidation enzyme POX1 OR Acyl-CoA dehydrogenase, short-chain specific (EC 1.3.8.1) OR Acyl-CoA dehydrogenase (EC 1.3.8.1), Mycobacterial subgroup FadE1 OR Acyl-CoA dehydrogenase (EC 1.3.8.-), Mycobacterial subgroup FadE13 OR Acyl-CoA dehydrogenase (EC 1.3.8.1), Mycobacterial subgroup FadE2 OR Acyl-CoA dehydrogenase (EC 1.3.8.1), Mycobacterial subgroup FadE4 OR Acyl-CoA dehydrogenase, long-chain specific (EC 1.3.8.8) OR Acyl-CoA dehydrogenase (EC 1.3.8.7) OR acyl-CoA dehydrogenase OR Acyl-coenzyme A dehydrogenase FadE (EC 1.3.8.-)
(S)-3-Hydroxytetradecanoyl-CoA <=> H2O + (2E)-Tetradecenoyl-CoA (rxn03241; conditional)
  requires: Enoyl-CoA hydratase (EC 4.2.1.17) OR Enoyl-CoA hydratase (EC 4.2.1.17) => degradation of branched-chain amino acids and alpha-keto acids
FAD + H+ + Myristoyl-CoA <=> FADH2 + (2E)-Tetradecenoyl-CoA (rxn02803; conditional)
  requires: Acyl-CoA dehydrogenase (EC 1.3.8.1), Mycobacterial subgroup FadE23 OR Fatty-acyl-CoA oxidase (EC 1.3.3.6), related to yeast fatty acid beta-oxidation enzyme POX1 OR Acyl-CoA dehydrogenase (EC 1.3.8.1), Mycobacterial subgroup FadE1 OR Acyl-CoA dehydrogenase (EC 1.3.8.-), Mycobacterial subgroup FadE13 OR Acyl-CoA dehydrogenase (EC 1.3.8.1), Mycobacterial subgroup FadE2 OR Acyl-CoA dehydrogenase (EC 1.3.8.1), Mycobacterial subgroup FadE4 OR Acyl-CoA dehydrogenase, long-chain specific (EC 1.3.8.8) OR Acyl-CoA dehydrogenase (EC 1.3.8.7) OR acyl-CoA dehydrogenase OR Acyl-coenzyme A dehydrogenase FadE (EC 1.3.8.-)
NAD + (S)-3-Hydroxydodecanoyl-CoA <=> NADH + H+ + 3-Oxododecanoyl-CoA (rxn03242; conditional)
  requires: 3-hydroxyacyl-CoA dehydrogenase (EC 1.1.1.35) OR 3-hydroxyacyl-CoA dehydrogenase [fadN-fadA-fadE operon] (EC 1.1.1.35)
CoA + 3-Oxododecanoyl-CoA => Acetyl-CoA + Decanoyl-CoA (rxn03243; conditional)
  requires: 3-ketoacyl-CoA thiolase [isoleucine degradation] (EC 2.3.1.16) OR 3-ketoacyl-CoA thiolase (EC 2.3.1.16) OR 3-ketoacyl-CoA thiolase [fadN-fadA-fadE operon] (EC 2.3.1.16) OR 3-ketoacyl-CoA thiolase 2 [fadN-fadA-fadE operon] (EC 2.3.1.16)
NAD + (S)-Hydroxydecanoyl-CoA <=> NADH + H+ + 3-Oxodecanoyl-CoA (rxn03244; conditional)
  requires: 3-hydroxyacyl-CoA dehydrogenase (EC 1.1.1.35) OR 3-hydroxyacyl-CoA dehydrogenase [fadN-fadA-fadE operon] (EC 1.1.1.35)
CoA + 3-Oxodecanoyl-CoA => Acetyl-CoA + Octanoyl-CoA (rxn02680; conditional)
  requires: 3-ketoacyl-CoA thiolase [isoleucine degradation] (EC 2.3.1.16) OR 3-ketoacyl-CoA thiolase (EC 2.3.1.16) OR 3-ketoacyl-CoA thiolase [fadN-fadA-fadE operon] (EC 2.3.1.16) OR 3-ketoacyl-CoA thiolase 2 [fadN-fadA-fadE operon] (EC 2.3.1.16)
(S)-Hydroxydecanoyl-CoA <=> H2O + (2E)-Decenoyl-CoA (rxn03245; conditional)
  requires: Enoyl-CoA hydratase (EC 4.2.1.17) OR Enoyl-CoA hydratase (EC 4.2.1.17) => degradation of branched-chain amino acids and alpha-keto acids
FAD + H+ + Decanoyl-CoA <=> FADH2 + (2E)-Decenoyl-CoA (rxn03253; conditional)
  requires: Acyl-CoA dehydrogenase (EC 1.3.8.1), Mycobacterial subgroup FadE23 OR Fatty-acyl-CoA oxidase (EC 1.3.3.6), related to yeast fatty acid beta-oxidation enzyme POX1 OR Acyl-CoA dehydrogenase, short-chain specific (EC 1.3.8.1) OR Acyl-CoA dehydrogenase (EC 1.3.8.1), Mycobacterial subgroup FadE1 OR Acyl-CoA dehydrogenase (EC 1.3.8.-), Mycobacterial subgroup FadE13 OR Acyl-CoA dehydrogenase (EC 1.3.8.1), Mycobacterial subgroup FadE2 OR Acyl-CoA dehydrogenase (EC 1.3.8.1), Mycobacterial subgroup FadE4 OR Acyl-CoA dehydrogenase, long-chain specific (EC 1.3.8.8) OR Acyl-CoA dehydrogenase (EC 1.3.8.7) OR acyl-CoA dehydrogenase OR Acyl-coenzyme A dehydrogenase FadE (EC 1.3.8.-)
NAD + (S)-Hydroxyoctanoyl-CoA <=> NADH + H+ + 3-Oxooctanoyl-CoA (rxn03246; conditional)
  requires: 3-hydroxyacyl-CoA dehydrogenase (EC 1.1.1.35) OR 3-hydroxyacyl-CoA dehydrogenase [fadN-fadA-fadE operon] (EC 1.1.1.35)
CoA + 3-Oxooctanoyl-CoA => Acetyl-CoA + Hexanoyl-CoA (rxn03248; conditional)
  requires: 3-ketoacyl-CoA thiolase [isoleucine degradation] (EC 2.3.1.16) OR 3-ketoacyl-CoA thiolase (EC 2.3.1.16) OR 3-ketoacyl-CoA thiolase [fadN-fadA-fadE operon] (EC 2.3.1.16) OR 3-ketoacyl-CoA thiolase 2 [fadN-fadA-fadE operon] (EC 2.3.1.16)
(S)-Hydroxyoctanoyl-CoA <=> H2O + (2E)-Octenoyl-CoA (rxn03247; conditional)
  requires: Enoyl-CoA hydratase (EC 4.2.1.17) OR Enoyl-CoA hydratase (EC 4.2.1.17) => degradation of branched-chain amino acids and alpha-keto acids
FAD + H+ + Octanoyl-CoA <=> FADH2 + (2E)-Octenoyl-CoA (rxn02679; conditional)
  requires: Acyl-CoA dehydrogenase (EC 1.3.8.1), Mycobacterial subgroup FadE23 OR Fatty-acyl-CoA oxidase (EC 1.3.3.6), related to yeast fatty acid beta-oxidation enzyme POX1 OR Acyl-CoA dehydrogenase, short-chain specific (EC 1.3.8.1) OR Acyl-CoA dehydrogenase (EC 1.3.8.1), Mycobacterial subgroup FadE1 OR Acyl-CoA dehydrogenase (EC 1.3.8.-), Mycobacterial subgroup FadE13 OR Acyl-CoA dehydrogenase (EC 1.3.8.1), Mycobacterial subgroup FadE2 OR Acyl-CoA dehydrogenase (EC 1.3.8.1), Mycobacterial subgroup FadE4 OR Acyl-CoA dehydrogenase, long-chain specific (EC 1.3.8.8) OR Acyl-CoA dehydrogenase (EC 1.3.8.7) OR acyl-CoA dehydrogenase OR Acyl-coenzyme A dehydrogenase FadE (EC 1.3.8.-)
(S)-Hydroxyhexanoyl-CoA <=> H2O + (2E)-Hexenoyl-CoA (rxn03250; conditional)
  requires: Enoyl-CoA hydratase (EC 4.2.1.17) OR Enoyl-CoA hydratase (EC 4.2.1.17) => degradation of branched-chain amino acids and alpha-keto acids
FAD + H+ + Hexanoyl-CoA <=> FADH2 + (2E)-Hexenoyl-CoA (rxn03251; conditional)
  requires: Acyl-CoA dehydrogenase (EC 1.3.8.1), Mycobacterial subgroup FadE23 OR Fatty-acyl-CoA oxidase (EC 1.3.3.6), related to yeast fatty acid beta-oxidation enzyme POX1 OR Acyl-CoA dehydrogenase, short-chain specific (EC 1.3.8.1) OR Acyl-CoA dehydrogenase (EC 1.3.8.1), Mycobacterial subgroup FadE1 OR Acyl-CoA dehydrogenase (EC 1.3.8.-), Mycobacterial subgroup FadE13 OR Acyl-CoA dehydrogenase (EC 1.3.8.1), Mycobacterial subgroup FadE2 OR Acyl-CoA dehydrogenase (EC 1.3.8.1), Mycobacterial subgroup FadE4 OR Acyl-CoA dehydrogenase, long-chain specific (EC 1.3.8.8) OR Acyl-CoA dehydrogenase 2 [fadN-fadA-fadE operon] (EC 1.3.8.7) OR Acyl-CoA dehydrogenase (EC 1.3.8.7) OR acyl-CoA dehydrogenase OR Acyl-coenzyme A dehydrogenase FadE (EC 1.3.8.-)
cis,cis-3,6-Dodecadienoyl-CoA <=> trans,cis-Lauro-2,6-dienoyl-CoA (rxn03254; conditional)